Reaction: 5-phospho-alpha-D-ribose 1-diphosphate (MNXM1104453) + 2 H(+) (MNXM1) + quinolinate (MNXM555) = nicotinate beta-D-ribonucleotide (MNXM1108016) + diphosphate (MNXM11) + CO2 (MNXM13)
Mass and charge balanced.
Compounds:
- 5-phospho-alpha-D-ribose 1-diphosphate (MNXM1104453; chebi:58017), C5H8O14P3, charge -5, SMILES O=P([O-])([O-])OC[C@H]1O[C@H](OP(=O)([O-])OP(=O)([O-])[O-])[C@H](O)[C@@H]1O
- H(+) (MNXM1; mnx:PROTON), H, charge 1, SMILES [H+]
- quinolinate (MNXM555; chebi:29959), C7H3NO4, charge -2, SMILES O=C([O-])C1=CC=CN=C1C(=O)[O-]
- nicotinate beta-D-ribonucleotide (MNXM1108016; chebi:57502), C11H12NO9P, charge -2, SMILES O=C([O-])C1=CC=C[N+]([C@@H]2O[C@H](COP(=O)([O-])[O-])[C@@H](O)[C@H]2O)=C1
- diphosphate (MNXM11; chebi:33019), HO7P2, charge -3, SMILES [H]OP(=O)([O-])OP(=O)([O-])[O-]
- CO2 (MNXM13; chebi:16526), CO2, charge 0, SMILES O=C=O

The same reaction in each source database:
- BiGG: CO2 CO2 + Nicotinate D-ribonucleotide + Diphosphate = 2 H+ + 5-Phospho-alpha-D-ribose 1-diphosphate + Quinolinate
- KEGG: Nicotinate D-ribonucleotide + Diphosphate + CO2 <=> Quinolinate + 5-Phospho-alpha-D-ribose 1-diphosphate
- MetaCyc: beta-nicotinate D-ribonucleotide + diphosphate + CO2 <= 5-phospho-alpha-D-ribose 1-diphosphate + quinolinate + 2 H+
- Rhea: nicotinate beta-D-ribonucleotide + CO2 + diphosphate = quinolinate + 5-phospho-alpha-D-ribose 1-diphosphate + 2 H(+)
- SABIO-RK: CO2 + Diphosphate + Nicotinate D-ribonucleotide = 5-Phospho-alpha-D-ribose 1-diphosphate + Pyridine-2,3-dicarboxylate
- ModelSEED: CO2 + PPi + Nicotinate ribonucleotide = H+ + PRPP + Quinolinate
- VMH: 2 h + 5-Phospho-alpha-D-ribose 1-diphosphate + quinolinate(2-) => Carbon dioxide + Diphosphate + Nicotinate D-ribonucleotide

Names: Nicotinate-nucleotide diphosphorylase (carboxylating); Nicotinate nucleotide diphosphorylase carboxylating mitochondrial; nicotinate-nucleotide:pyrophosphate phosphoribosyltransferase (carboxylating); Nicotinate-nucleotide:pyrophosphate phosphoribosyltransferase (carboxylating); (carboxylating); NAD+ pyrophosphorylase; Nicotinate-nucleotide pyrophosphorylase [carboxylating]; Nicotinate-nucleotide:pyrophosphate phosphoribosyltransferase; QAPRTase; R03348; nicotinate mononucleotide pyrophosphorylase (carboxylating); nicotinate-D-ribonucleotide:diphosphate phospho-alpha-D-ribosyltransferase (carboxylating); nicotinate-nucleotide diphosphorylase (carboxylating); nicotinate-nucleotide pyrophosphorylase (carboxylating); nicotinate-nucleotidediphosphorylase-carboxylating; quinolinate phosphoribosyltransferase (decarboxylating); quinolinic acid phosphoribosyltransferase; quinolinic phosphoribosyltransferase; QUINOPRIBOTRANS-RXN.d; QPT1_2
EC numbers: 2.4.2.19 (nicotinate-nucleotide diphosphorylase (carboxylating))
Source identifiers: BiGG NNDPR, BiGG NNDPRm, KEGG R03348, MetaCyc QUINOPRIBOTRANS-RXN, Rhea 12733, SABIO-RK 3155, ModelSEED rxn02402, ModelSEED rxn20663, ModelSEED rxn30194, VMH NNDPR
MetaNetX MNXR188515
